itaconate biosynthesis II

3 reactions in ModelSEED biochemistry, ordered through shared intermediates.

1. trans-Aconitate delta2-delta3-isomerase (rxn01606): trans-Aconitate <=> cis-Aconitate. EC 5.3.3.7; dG'0 0.8 +/- 0.7 kcal/mol (eQuilibrator)
2. cis-aconitate transport, external (rxn12788): cis-Aconitate [inside] <=> cis-Aconitate [outside]
3. unnamed reaction (rxn40604): H+ + trans-Aconitate => CO2 + Itaconate. EC 4.1.1.z

Classes: Itaconate Biosynthesis; Carbohydrate Biosynthesis